MRPS6
Organism: Homo sapiens
Identifier: P82932
Protein name: Small ribosomal subunit protein bS6m

Regulation collected from pathway and interaction resources:
1. AR (Androgen receptor) regulates transcription of MRPS6 [HTRIdb; PMID 20610535]
2. Binding partners, no direction known: CEP126 [HPRD, SPIKE; PMID 16169070, 17145710]; LRIF1 [HPRD, SPIKE; PMID 16169070]; STAT5B [HINT, HuRI, IntAct; PMID 33961781, 32296183]

Intercellular roles and location: intracellular